Influence of Tissue‐Specific Signaling Pathways and BRAF Variants on Response to BRAF/MEK Inhibitors in Melanoma and Colorectal Cancers
Exploiting Tumor Lineage Features for Precision Cancer Therapy. Lois M. Kelly, et al. Trends Cancer. 2026 Apr;12(4). PMC12904362, F4

Responses to BRAF and MEK inhibitors in melanoma and colorectal cancer are shaped by tissue-specific signaling contexts and the distribution of catalytic and non-catalytic BRAF variants. In colorectal cancer, BRAF genetic alterations coexist with active Wnt and EGFR signaling pathways, which confer decreased sensitivity to BRAF and MEK targeting with small-molecule inhibitors despite the expression of BRAF mutations. This resistance is further compounded by a minority subset of non-V600 BRAF genetic variants, which are less sensitive to these inhibitors than BRAFV600-mutated cells. In contrast, melanoma exhibits increased sensitivity to BRAF and MEK pharmacological inhibition due to lower EGFR expression, less active Wnt signaling, and the predominance of BRAFV600 variants

Text mining of the figure suggests these Homo sapiens genes: EGFR, EGF, CTNNB1, APC
